ATP2A3 (Homo sapiens): relations recorded in Comparative Toxicogenomics Database
Gene-to-gene relations here were derived automatically, often by joining two papers through a shared chemical. They need not mean that one gene acts on the other.

ATP2A3 has its expression controlled by ESR1 [PMID 15223131]; NOG [PMID 27188386].
ATP2A3 is affected by 17beta-estradiol [PMID 15223131, 19619570, 21185374]; 2,3,7,8-tetrachlorodibenzodioxine [PMID 19619570, 33387578]; 4,4'-sulfonyldiphenol [PMID 31601247]; Arsenic [PMID 25304211]; BKM120 [PMID 36139627]; Cuprizon [PMID 34122009]; N(alpha)-methyl-L-tryptophan [PMID 31054353]; N-methyl-4-phenylpyridinium [PMID 24810058]; Resveratrol [PMID 19167446]; Vanadium [PMID 19000753]; aflatoxin B1 [PMID 30157460]; all-trans-retinoic acid [PMID 23724009]; benzatropine [PMID 34122009]; benzo[a]pyrene [PMID 27901495, 30157460]; benzo[e]pyrene [PMID 30157460]; bisphenol A [PMID 15223131, 25181051, 31601247]; cadmium atom [PMID 24376830]; calcitriol [PMID 26485663]; cisplatin [PMID 27392435]; clozapine [PMID 34122009]; coumestrol [PMID 19167446]; diazinon [PMID 22964155]; dibutyl phthalate [PMID 28973377]; dorsomorphin [PMID 27188386]; entinostat [PMID 26272509, 27188386].
ATP2A3 is affected by fulvestrant [PMID 31601247]; haloperidol [PMID 34122009]; ionomycin [PMID 18439569]; methapyrilene [PMID 30157460]; nickel atom [PMID 14575637]; niclosamide [PMID 36318118]; phenylmercury acetate [PMID 27188386]; propanal [PMID 26079696]; silicon dioxide [PMID 25895662]; sodium arsenite [PMID 34032870]; sotorasib [PMID 36139627]; sunitinib [PMID 31533062]; thapsigargin [PMID 18439569]; trametinib [PMID 36139627]; trichostatin A [PMID 14575637]; triclosan [PMID 30510588]; valproic acid [PMID 23179753, 25979313, 28001369, 29154799].
ATP2A3 is in a complex with STIM1.